Pathway figure: Phosphoinositide-3 kinase signaling in cardiac hypertrophy and heart failure
Paper: Phosphoinositide-3 kinase signaling in cardiac hypertrophy and heart failure. Toshinori Aoyagi, et al. Curr Pharm Des. ;17(18):1818-1824. PMC3337715, F1
Candidate Homo sapiens genes, from OCR of the figure and alias matching: PTEN, PDK1, IRS1, TSC1, TSC2, BAD, BCL2, RHEB, MTOR, RICTOR, ELF4

Caption: Signaling pathways are depicted schematically. FKBP: FK506-binding protein, GLUT: glucose transporter, GPCR: G protein-coupled receptor, GSK: Glycogen synthase kinase, IGF: Insulin-like growth factor, PDK: phosphoinositide-dependent kinase, PI3K: phosphoinositide 3-kinase, PtdIns: phosphatidylinositol, PTEN: phosphatase and tensin homolog deleted on chromosome ten, p70S6K: p70S6 kinase, TSC: tuberous sclerosis complex, eIF4: eukaryotic initiation factor 4.
